EC 4.1.3.36: 1,4-dihydroxy-2-naphthoyl-CoA synthase (BRENDA) (part 1 of 2)
Reaction: 4-(2-carboxyphenyl)-4-oxobutanoyl-CoA = 1,4-dihydroxy-2-naphthoyl-CoA + H2O
Class: Lyases > Carbon-carbon lyases > Oxo-acid-lyases
Synonyms: synthase, 1,4-dihydroxy-2-naphthoate, dihydroxynaphthoate synthase, DHNA synthetase, Dihydroxynaphthoic acid synthetase, naphthoate synthase (MenB), 1,4-dihydroxy-2-naphthoate synthetase, MenB, 1,4-dihydroxy-2-naphthoyl-CoA synthase, naphthoate synthase, 1,4-dihydroxy-2-naphthoyl-coenzyme synthase, DHNA-CoA synthase, 1,4-dihydroxy-2-naphthoyl coenzyme A synthase, Rv0548c
BRENDA pathways: vitamin K metabolism
KEGG pathways: Biosynthesis of secondary metabolites; Ubiquinone and other terpenoid-quinone biosynthesis
MetaCyc pathways: 2-carboxy-1,4-naphthoquinol biosynthesis

Meganathan, R.; Bentley, R. Menaquinone (vitamin K2) biosynthesis: conversion of o-succinylbenzoic acid to 1,4-dihydroxy-2-naphthoic acid by Mycobacterium phlei enzymes (1979), J. Bacteriol., 140, 92-98.
Organisms: Mycolicibacterium phlei
Natural substrates and products: o-succinylbenzoyl-CoA -> ? (pathway in menaquinone biosynthesis, i.e. vitamin K2, cf. EC 6.2.1.26)
Substrates and products: o-succinylbenzoyl-CoA -> 1,4-dihydroxy-2-naphthoyl-CoA + H2O
Temperature optimum: 30 °C (assay at)
Stability: DMSO stabilizes during purification; unstable in the presence of ammonium sulfate
Names used: dihydroxynaphthoate synthase

Kolkmann, R.; Leistner, E. 4-(2'-Carboxyphenyl)-4-oxobutyryl coenzyme A ester, an intermediate in vitamin K2 (menaquinone) biosynthesis (1987), Z. Naturforsch. C, 42, 1207-1214.
Organisms: Escherichia coli, Galium mollugo, Mycolicibacterium phlei
Protein: K-12 [Escherichia coli]
Natural substrates and products: o-succinylbenzoyl-CoA -> ? (pathway in menaquinone biosynthesis, i.e. vitamin K2, cf. EC 6.2.1.26) [Escherichia coli, Mycolicibacterium phlei, Galium mollugo]
Substrates and products: o-succinylbenzoyl-CoA -> 1,4-dihydroxy-2-naphthoyl-CoA + H2O (highly specific, no substrates are 2-(3'-carboxypropionyl)benzoyl-CoA or 4-(2'-carboxyphenyl)4-oxobutyryl-diCoA) [Escherichia coli, Mycolicibacterium phlei, Galium mollugo]
Source tissue: cell culture [Galium mollugo]; cell suspension culture [Galium mollugo]
Temperature optimum: 30 °C (assay at) [Escherichia coli, Mycolicibacterium phlei, Galium mollugo]

Heide, L.; Leistner, E. Enzymatic synthesis of the coenzyme A ester of o-succinylbenzoic acid, an intermediate in menaquinone (vitamin K2) biosynthesis (1981), FEBS Lett., 128, 201-204.
Organisms: Mycolicibacterium phlei
Natural substrates and products: o-succinylbenzoyl-CoA -> ? (pathway in menaquinone biosynthesis, i.e. vitamin K2, cf. EC 6.2.1.26)
Substrates and products: o-succinylbenzoyl-CoA -> 1,4-dihydroxy-2-naphthoyl-CoA + H2O
Temperature optimum: 30 °C (assay at)

Shaw, D.J.; Robinson, E.C.; Meganathan, R.; Bentley, R.; Guest, J.R. Recombinent plasmids containing menaquinone biosynthetic genes of Escherichia coli (1983), FEMS Microbiol. Lett., 17, 63-67.
Organisms: Escherichia coli
Protein: K-12
Substrates and products: o-succinylbenzoyl-CoA -> 1,4-dihydroxy-2-naphthoyl-CoA + H2O

Heide, L.; Arendt, S.; Leistner, E. Enzymatic synthesis, characterization, and metabolism of the coenzyme A ester of o-succinylbenzoic acid, an intermediate in menaquinone (vitamin K2) biosynthesis (1982), J. Biol. Chem., 257, 7396-7400.
Organisms: Escherichia coli, Mycolicibacterium phlei
Protein: K-12 [Escherichia coli]
Substrates and products: o-succinylbenzoyl-CoA -> 1,4-dihydroxy-2-naphthoyl-CoA + H2O [Escherichia coli, Mycolicibacterium phlei]
Cofactors: no cofactor required [Escherichia coli, Mycolicibacterium phlei]
Metals and ions: no metal ion required [Escherichia coli, Mycolicibacterium phlei]
Inhibitors (-): little or no inhibition by dimethylamide [Escherichia coli, Mycolicibacterium phlei]
Storage: -20°C, E. coli K-12, not less than 6 weeks [Escherichia coli]; -20°C, Mycobacterium phlei, in 3-(N-morpholino)propanesulfonic acid buffer, pH 6.9, 0.2 mM DTT, 20% DMSO, not less than 6 weeks [Mycolicibacterium phlei]

Johnston, J.M.; Arcus, V.L.; Baker, E.N. Structure of naphthoate synthase (MenB) from Mycobacterium tuberculosis in both native and product-bound forms (2005), Acta Crystallogr. Sect. D, 61, 1199-1206.
Organisms: Mycobacterium tuberculosis
Protein: menB (P9WNP5)
Crystal structure: sitting-drop or hanging-drop vapour-diffusion method, structure of native enzyme determined at 2.15 A resolution and structure of the naphthoyl-CoA complex is determined at 2.3 A resolution
Cloning: expression in Escherichia coli BL21(DE3)
Names used: naphthoate synthase (MenB)

Kanaujia, S.P.; Ranjani, C.V.; Jeyakanthan, J.; Baba, S.; Kuroishi, C.; Ebihara, A.; Shinkai, A.; Kuramitsu, S.; Shiro, Y.; Sekar, K.; Yokoyama, S. Cloning, expression, purification, crystallization and preliminary X-ray crystallographic study of DHNA synthetase from Geobacillus kaustophilus (2007), Acta Crystallogr. Sect. F, 63, 103-105.
Organisms: Geobacillus kaustophilus
Substrates and products: o-succinylbenzoyl-CoA -> 1,4-dihydroxy-2-naphthoyl-CoA + H2O
Subunits: homotrimer (3 * 30000, gel filtration)
Molecular weight: 30000 Da (3 * 30000, gel filtration)
Crystal structure: sitting drop vapour diffusion method with 30% (v/v) pentaerythritol ethocylate, 0.05 M ammonium sulfate, and 0.05 M bis-Tris pH 6.5
Cloning: expressed in Escherichia coli strain BL21-CodonPlus(DE3)-RIL
Purification: HisTrap Chelating HP5 Superdex 200 gel filtration and HiLoad 16/60 Superdex 200 gel filtration
Names used: 1,4-dihydroxy-2-naphthoate synthetase; DHNA synthetase; MenB

Ulaganathan, V.; Agacan, M.F.; Buetow, L.; Tulloch, L.B.; Hunter, W.N. Structure of Staphylococcus aureus1,4-dihydroxy-2-naphthoyl-CoA synthase (MenB) in complex with acetoacetyl-CoA (2007), Acta Crystallogr. Sect. F, 63, 908-913.
Organisms: Staphylococcus aureus
Protein: menB (Q5HH38)
Substrates and products: o-succinylbenzoyl-CoA -> 1,4-dihydroxy-2-naphthoyl-CoA + H2O
Subunits: hexamer (gel filtration)
Molecular weight: 185000 Da (gel filtration)
Crystal structure: sitting drop vapour diffusion method with 0.1 M NaHEPES pH 7.5, 1.6 M ammonium sulfate, 0.2 M NaCl
Cloning: expressed in Escherichia coli strain BL21(DE3)
Purification: HiTrap Chelating HP column chromatography and HiTrap column chromatography
Names used: 1,4-dihydroxy-2-naphthoyl-CoA synthase; MenB

Lannergard, J.; von Eiff, C.; Sander, G.; Cordes, T.; Seggewiss, J.; Peters, G.; Proctor, R.A.; Becker, K.; Hughes, D. Identification of the genetic basis for clinical menadione-auxotrophic small-colony variant isolates of Staphylococcus aureus (2008), Antimicrob. Agents Chemother., 52, 4017-4022.
Organisms: Staphylococcus aureus
Natural substrates and products: o-succinylbenzoyl-CoA -> 1,4-dihydroxy-2-naphthoyl-CoA + H2O
Application: medicine (mutations in the menB gene, the gene encoding naphthoate synthase, cause the small-colony variant phenotype, small-colony variants are associated with persistent infections and may be selectively enriched during antibody therapy)
Names used: naphthoate synthase

Babujee, L.; Wurtz, V.; Ma, C.; Lueder, F.; Soni, P.; van Dorsselaer, A.; Reumann, S. The proteome map of spinach leaf peroxisomes indicates partial compartmentalization of phylloquinone (vitamin K1) biosynthesis in plant peroxisomes (2010), J. Exp. Bot., 61, 1441-1453.
Organisms: Spinacia oleracea
Protein: cultivar Monopa
Natural substrates and products: o-succinylbenzoyl-CoA -> 1,4-dihydroxy-2-naphthoyl-CoA + H2O
Localisation: peroxisome
Source tissue: leaf

Chen, M.; Jiang, M.; Sun, Y.; Guo, Z.; Guo, Z. Stabilization of the second oxyanion intermediate by 1,4-dihydroxy-2-naphthoyl-coenzyme a synthase of the menaquinone pathway: Spectroscopic evidence of the involvement of a conserved aspartic acid (2011), Biochemistry, 50, 5893-5904.
Organisms: Escherichia coli
Substrates and products: o-succinylbenzoyl-CoA -> 1,4-dihydroxy-2-naphthoyl-CoA + H2O
Inhibitors (-): 1-hydroxy-2-naphthoyl-CoA; 2,3-dihydroxybenzoyl-CoA; 2,4-dihydroxybenzoyl-CoA; salicylyl-CoA
Ki: 0.0013 mM for 1-hydroxy-2-naphthoyl-CoA (pH 7,0, 23°C); 0.0022 mM for 2,4-dihydroxybenzoyl-CoA (pH 7,0, 23°C); 0.0031 mM for 2,3-dihydroxybenzoyl-CoA (pH 7,0, 23°C); 0.006 mM for salicylyl-CoA (pH 7,0, 23°C)
Variants: D163A (loss of the ligand binding ability); D163E (14% 1,4-dihydroxy-2-naphthoyl-CoA synthetic activity); D163N (no 1,4-dihydroxy-2-naphthoyl-CoA synthetic activity); R91A (no 1,4-dihydroxy-2-naphthoyl-CoA synthetic activity); S161A (expressed in inclusion bodies and unavailable for the binding test); Y258F (no 1,4-dihydroxy-2-naphthoyl-CoA synthetic activity); Y94F (wild type level activity); Y97F (no 1,4-dihydroxy-2-naphthoyl-CoA synthetic activity)
Purification: ammonium sulfate precipitation, ion exchange chromatography (DEAE), gel filtration
Names used: 1,4-dihydroxy-2-naphthoyl-coenzyme synthase; MenB

Li, H.J.; Li, X.; Liu, N.; Zhang, H.; Truglio, J.J.; Mishra, S.; Kisker, C.F.; Garcia-Diaz, M.; Tonge, P.J. Mechanism of the intramolecular Claisen condensation reaction catalyzed by MenB, a crotonase superfamily member (2011), Biochemistry, 50, 9532-9544.
Organisms: Escherichia coli, Mycobacterium tuberculosis
Protein: menB (P9WNP5) [Mycobacterium tuberculosis]
Substrates and products: 2-(3-carboxypropyl)-benzoyl-CoA -> ? [Mycobacterium tuberculosis]; 2-succinylbenzoyl-CoA -> 1,4-dihydroxy-2-naphthoyl-CoA + H2O [Mycobacterium tuberculosis]; o-succinylbenzoyl-CoA -> 1,4-dihydroxy-2-naphthoyl-CoA + H2O [Escherichia coli]
KM: 0.0031 mM for 2-succinylbenzoyl-CoA (D185N mutant protein, pH 7.0, 25°C) [Mycobacterium tuberculosis]; 0.0048 mM for 2-succinylbenzoyl-CoA (D185E mutant protein, pH 7.0, 25°C) [Mycobacterium tuberculosis]; 0.0224 mM for 2-succinylbenzoyl-CoA (wild type protein, pH 7.0, 25°C) [Mycobacterium tuberculosis]; 0.0259 mM for o-succinylbenzoyl-CoA (pH 7.0, 25°C) [Escherichia coli]; 0.0402 mM for 2-succinylbenzoyl-CoA (S190A mutant protein, pH 7.0, 25°C) [Mycobacterium tuberculosis]; 0.106 mM for 2-(3-carboxypropyl)-benzoyl-CoA (wild type protein protein, pH 7.0, 25°C) [Mycobacterium tuberculosis]
kcat: 0.00022 s-1 for 2-succinylbenzoyl-CoA (D185N mutant protein, pH 7.0, 25°C) [Mycobacterium tuberculosis]; 0.00025 s-1 for 2-(3-carboxypropyl)-benzoyl-CoA (wild type protein protein, pH 7.0, 25°C) [Mycobacterium tuberculosis]; 0.0017 s-1 for 2-succinylbenzoyl-CoA (S190A mutant protein, pH 7.0, 25°C) [Mycobacterium tuberculosis]; 0.0023 s-1 for 2-succinylbenzoyl-CoA (D185E mutant protein, pH 7.0, 25°C) [Mycobacterium tuberculosis]; 0.062 s-1 for o-succinylbenzoyl-CoA (pH 7.0, 25°C) [Escherichia coli]; 0.462 s-1 for 2-succinylbenzoyl-CoA (wild type protein, pH 7.0, 25°C) [Mycobacterium tuberculosis]
kcat/KM: 0.0024 mM-1 s-1 for 2-(3-carboxypropyl)-benzoyl-CoA (wild type protein protein, pH 7.0, 25°C) [Mycobacterium tuberculosis]; 0.04 mM-1 s-1 for 2-succinylbenzoyl-CoA (S190A mutant protein, pH 7.0, 25°C) [Mycobacterium tuberculosis]; 0.07 mM-1 s-1 for 2-succinylbenzoyl-CoA (D185N mutant protein, pH 7.0, 25°C) [Mycobacterium tuberculosis]; 0.48 mM-1 s-1 for 2-succinylbenzoyl-CoA (D185E mutant protein, pH 7.0, 25°C) [Mycobacterium tuberculosis]; 2.4 mM-1 s-1 for o-succinylbenzoyl-CoA (pH 7.0, 25°C) [Escherichia coli]; 21 mM-1 s-1 for 2-succinylbenzoyl-CoA (wild type protein, pH 7.0, 25°C) [Mycobacterium tuberculosis]
Variants: D185E (reduced kcat) [Mycobacterium tuberculosis]; D185G (no activity) [Mycobacterium tuberculosis]; D185N (reduced kcat) [Mycobacterium tuberculosis]; D192N (no activity) [Mycobacterium tuberculosis]; G156D (no activity) [Escherichia coli]; S190A (reduced kcat) [Mycobacterium tuberculosis]; Y287F (no activity) [Mycobacterium tuberculosis]; Y97F (no activity) [Escherichia coli]
Subunits: hexamer (crystallization) [Mycobacterium tuberculosis]; hexamer (6 * 30000, SDS-PAGE, crystallization) [Escherichia coli]
Molecular weight: 30000 Da (6 * 30000, SDS-PAGE, crystallization) [Escherichia coli]
Crystal structure: hanging drop vapor diffusion technique, PEG 6000, in complex with o-succinylbenzoyl-aminoCoA [Mycobacterium tuberculosis]; sitting drop vapor diffusion technique, PEG 3350, in complex with o-succinylbenzoyl-amino-CoA [Escherichia coli]
Cloning: expressed in Escherichia coli BL21(DE3) [Mycobacterium tuberculosis]; His-tagged version expressed in Escherichia coli BL21(DE3) [Escherichia coli]
Purification: His-tag affinity chromatography, tag removed [Escherichia coli]
Names used: 1,4-dihydroxy-2-naphthoyl-CoA synthase [Escherichia coli, Mycobacterium tuberculosis]; MenB [Escherichia coli, Mycobacterium tuberculosis]

Li, X.; Liu, N.; Zhang, H.; Knudson, S.E.; Slayden, R.A.; Tonge, P.J. Synthesis and SAR studies of 1,4-benzoxazine MenB inhibitors: novel antibacterial agents against Mycobacterium tuberculosis (2010), Bioorg. Med. Chem. Lett., 20, 6306-6309.
Organisms: Mycobacterium tuberculosis
Substrates and products: o-succinylbenzoyl-CoA -> 1,4-dihydroxy-2-naphthoyl-CoA + H2O
Inhibitors (-): (3Z)-3-(3,3-dimethyl-2-oxobutylidene)-3,4-dihydro-2H-1,4-benzoxazin-2-one (68.4% inhibition at 0.125 mg/ml, 0.00015 mM o-succinylbenzoate , pH not specified in the publication, temperature not specified in the publication); (3Z)-3-(3,3-dimethyl-2-oxobutylidene)-6-(ethylsulfonyl)-3,4-dihydro-2H-1,4-benzoxazin-2-one (60.3% inhibition at 0.125 mg/ml, 0.00015 mM o-succinylbenzoate, pH not specified in the publication, temperature not specified in the publication); (3Z)-6-chloro-3-(4-methyl-2-oxopentylidene)-3,4-dihydro-2H-1,4-benzoxazin-2-one (98% inhibition at 0.125 mg/ml, 0.00015 mM o-succinylbenzoate, pH not specified in the publication, temperature not specified in the publication); (3Z)-6-methyl-3-(4-methyl-2-oxopentylidene)-3,4-dihydro-2H-1,4-benzoxazin-2-one (77.3% inhibition at 0.125 mg/ml, 0.00015 mM o-succinylbenzoate, pH not specified in the publication, temperature not specified in the publication); methyl (2Z)-(2-oxo-2H-1,4-benzoxazin-3(4H)-ylidene)ethanoate; methyl (2Z)-(5-methyl-2-oxo-2H-1,4-benzoxazin-3(4H)-ylidene)ethanoate; methyl (2Z)-(6-chloro-2-oxo-2H-1,4-benzoxazin-3(4H)-ylidene)ethanoate; methyl (2Z)-(6-fluoro-2-oxo-2H-1,4-benzoxazin-3(4H)-ylidene)ethanoate; methyl (2Z)-(6-methyl-2-oxo-2H-1,4-benzoxazin-3(4H)-ylidene)ethanoate; methyl (2Z)-(6-nitro-2-oxo-2H-1,4-benzoxazin-3(4H)-ylidene)ethanoate; methyl (2Z)-(7-chloro-2-oxo-2H-1,4-benzoxazin-3(4H)-ylidene)ethanoate; methyl (2Z)-(7-fluoro-2-oxo-2H-1,4-benzoxazin-3(4H)-ylidene)ethanoate; methyl (2Z)-(7-methyl-2-oxo-2H-1,4-benzoxazin-3(4H)-ylidene)ethanoate; methyl (2Z)-(7-nitro-2-oxo-2H-1,4-benzoxazin-3(4H)-ylidene)ethanoate; methyl (2Z)-[6-(ethylsulfonyl)-2-oxo-2H-1,4-benzoxazin-3(4H)-ylidene]ethanoate
Ki: 0.0091 mM for methyl (2Z)-(2-oxo-2H-1,4-benzoxazin-3(4H)-ylidene)ethanoate (non-competitive inhibitor, pH not specified in the publication, temperature not specified in the publication); 0.0115 mM for methyl (2Z)-(6-fluoro-2-oxo-2H-1,4-benzoxazin-3(4H)-ylidene)ethanoate (non-competitive inhibitor , pH not specified in the publication, temperature not specified in the publication); 0.0225 mM for methyl (2Z)-(6-chloro-2-oxo-2H-1,4-benzoxazin-3(4H)-ylidene)ethanoate (non-competitive inhibitor, pH not specified in the publication, temperature not specified in the publication)
IC50: 0.01 mM for methyl (2Z)-(2-oxo-2H-1,4-benzoxazin-3(4H)-ylidene)ethanoate (non-competitive inhibitor Ki' = 0.067 mM, pH not specified in the publication, temperature not specified in the publication); 0.0179 mM for methyl (2Z)-[6-(ethylsulfonyl)-2-oxo-2H-1,4-benzoxazin-3(4H)-ylidene]ethanoate (pH not specified in the publication, temperature not specified in the publication); 0.0182 mM for methyl (2Z)-(7-methyl-2-oxo-2H-1,4-benzoxazin-3(4H)-ylidene)ethanoate (pH not specified in the publication, temperature not specified in the publication); 0.0203 mM for methyl (2Z)-(7-nitro-2-oxo-2H-1,4-benzoxazin-3(4H)-ylidene)ethanoate (pH not specified in the publication, temperature not specified in the publication); 0.0231 mM for methyl (2Z)-(6-methyl-2-oxo-2H-1,4-benzoxazin-3(4H)-ylidene)ethanoate (pH not specified in the publication, temperature not specified in the publication); 0.0241 mM for methyl (2Z)-(5-methyl-2-oxo-2H-1,4-benzoxazin-3(4H)-ylidene)ethanoate (pH not specified in the publication, temperature not specified in the publication); 0.027 mM for methyl (2Z)-(6-fluoro-2-oxo-2H-1,4-benzoxazin-3(4H)-ylidene)ethanoate (non-competitive inhibitor Ki' = 0.0101 mM, pH not specified in the publication, temperature not specified in the publication); 0.0282 mM for methyl (2Z)-(6-nitro-2-oxo-2H-1,4-benzoxazin-3(4H)-ylidene)ethanoate (pH not specified in the publication, temperature not specified in the publication); 0.03 mM for methyl (2Z)-(7-fluoro-2-oxo-2H-1,4-benzoxazin-3(4H)-ylidene)ethanoate (pH not specified in the publication, temperature not specified in the publication); 0.0357 mM for methyl (2Z)-(7-chloro-2-oxo-2H-1,4-benzoxazin-3(4H)-ylidene)ethanoate (pH not specified in the publication, temperature not specified in the publication); 0.0463 mM for methyl (2Z)-(6-chloro-2-oxo-2H-1,4-benzoxazin-3(4H)-ylidene)ethanoate (non-competitive inhibitor Ki' = 0.0185 mM, pH not specified in the publication, temperature not specified in the publication)
Subunits: hexamer
Names used: 1,4-dihydroxy-2-naphthoyl-CoA synthase

Li, X.; Liu, N.; Zhang, H.; Knudson, S.E.; Li, H.J.; Lai, C.T.; Simmerling, C.; Slayden, R.A.; Tonge, P.J. CoA adducts of 4-oxo-4-phenylbut-2-enoates: inhibitors of MenB from the M. tuberculosis menaquinone biosynthesis pathway (2011), ACS Med. Chem. Lett., 2, 818-823.
Organisms: Mycobacterium tuberculosis, Mycobacterium tuberculosis H37Rv
Protein: menB (P9WNP5) [Mycobacterium tuberculosis, Mycobacterium tuberculosis H37Rv]
Substrates and products: o-succinylbenzoate + CoA -> 1,4-dihydroxy-2-naphthoyl-CoA + H2O (catalyzes an intramolecular Claisen condensation reaction leading to the formation of 1,4-dihydroxy-2-naphthoyl-CoA from o-succinylbenzoate, the enzyme substrate is chemically unstable) [Mycobacterium tuberculosis, Mycobacterium tuberculosis H37Rv]
Inhibitors (-): 2-CoA-4-(2,4-dichlorophenyl)-4-oxobutanoic acid [Mycobacterium tuberculosis]; 2-CoA-4-(2-bromophenyl)-4-oxobutanoic acid [Mycobacterium tuberculosis]; 2-CoA-4-(2-chlorophenyl)-4-oxobutanoic acid [Mycobacterium tuberculosis]; 2-CoA-4-(2-fluorophenyl)-4-oxobutanoic acid [Mycobacterium tuberculosis]; 2-CoA-4-(2-iodophenyl)-4-oxobutanoic acid [Mycobacterium tuberculosis]; 2-CoA-4-(2-methoxyphenyl)-4-oxobutanoic acid [Mycobacterium tuberculosis]; 2-CoA-4-(2-nitrophenyl)-4-oxobutanoic acid [Mycobacterium tuberculosis]; 2-CoA-4-(3-chlorophenyl)-4-oxobutanoic acid [Mycobacterium tuberculosis]; 2-CoA-4-(4-dichlorophenyl)-4-oxobutanoic acid [Mycobacterium tuberculosis]; 2-CoA-4-(4-methoxyphenyl)-4-oxobutanoic acid [Mycobacterium tuberculosis]; 3-(2,4-dichlorophenyl)-3-oxopropyl-CoA (weak inhibition) [Mycobacterium tuberculosis]; 4-(2,4-dichlorophenyl)-4-oxobutanoyl-CoA [Mycobacterium tuberculosis]; 4-(2-chlorophenyl)-4-oxo-2-[[(1S)-1-phenylethyl]amino]butanoic acid (half-life at 25°C, pH 7.4, is 0.4 h) [Mycobacterium tuberculosis]; 4-(2-methoxyphenyl)-4-oxo-2-[[(1S)-1-phenylethyl]amino]butanoic acid (half-life at 25°C, pH 7.4, is 11.6 h) [Mycobacterium tuberculosis]; 4-(4-chlorophenyl)-4-oxo-2-[[(1S)-1-phenylethyl]amino]butanoic acid (half-life at 25°C, pH 7.4, is 6.8 h) [Mycobacterium tuberculosis]; 4-(4-fluorophenyl)-4-oxo-2-[[(1S)-1-phenylethyl]amino]butanoic acid (half-life at 25°C, pH 7.4, is 12.2 h) [Mycobacterium tuberculosis]; 4-oxo-2-[[(1S)-1-phenylethyl]amino]-4-[2-(trifluoromethyl)phenyl]butanoic acid (half-life at 25°C, pH 7.4, is 0.2 h) [Mycobacterium tuberculosis]; 4-oxo-4-chlorophenylbutenoyl methyl ester (penetrates the cell where it is hydrolyzed and reacts with CoA to generate the active antibacterial compound, mechanism, overview) [Mycobacterium tuberculosis]; 4-oxo-4-phenyl-2-[[(1S)-1-phenylethyl]amino]butanoic acid (half-life at 25°C, pH 7.4, is 11.6 h) [Mycobacterium tuberculosis]; 2-amino-4-oxo-4-phenylbutanoate inhibitors are unstable in solution and eliminate to form the corresponding 4-oxo-4-phenylbut-2-enoates that then react with CoA in situ to form nanomolar inhibitors of MenB. The potency of these compounds results from interaction of the CoA adduct carboxylate with the MenB oxyanion hole, a conserved structural motif in the crotonase superfamily. No inhibition by 1548L21 at 0.3 mM [Mycobacterium tuberculosis]
Ki: 0.000049 mM for 2-CoA-4-(2,4-dichlorophenyl)-4-oxobutanoic acid (pH 7.4, 25°C) [Mycobacterium tuberculosis]; 0.000097 mM for 2-CoA-4-(2-chlorophenyl)-4-oxobutanoic acid (pH 7.4, 25°C) [Mycobacterium tuberculosis]; 0.00035 mM for 2-CoA-4-(4-dichlorophenyl)-4-oxobutanoic acid (pH 7.4, 25°C) [Mycobacterium tuberculosis]
IC50: 0.000103 mM for 2-CoA-4-(2-chlorophenyl)-4-oxobutanoic acid (pH 7.4, 25°C) [Mycobacterium tuberculosis]; 0.000106 mM for 2-CoA-4-(2,4-dichlorophenyl)-4-oxobutanoic acid (pH 7.4, 25°C) [Mycobacterium tuberculosis]; 0.000135 mM for 2-CoA-4-(2-bromophenyl)-4-oxobutanoic acid (pH 7.4, 25°C) [Mycobacterium tuberculosis]; 0.000154 mM for 2-CoA-4-(2-nitrophenyl)-4-oxobutanoic acid (pH 7.4, 25°C) [Mycobacterium tuberculosis]; 0.000204 mM for 2-CoA-4-(2-fluorophenyl)-4-oxobutanoic acid (pH 7.4, 25°C) [Mycobacterium tuberculosis]; 0.000421 mM for 2-CoA-4-(2-iodophenyl)-4-oxobutanoic acid (pH 7.4, 25°C) [Mycobacterium tuberculosis]; 0.00047 mM for 2-CoA-4-(4-dichlorophenyl)-4-oxobutanoic acid (pH 7.4, 25°C) [Mycobacterium tuberculosis]; 0.0022 mM for 4-(2,4-dichlorophenyl)-4-oxobutanoyl-CoA (pH 7.4, 25°C) [Mycobacterium tuberculosis]; 0.0032 mM for 4-oxo-2-[[(1S)-1-phenylethyl]amino]-4-[2-(trifluoromethyl)phenyl]butanoic acid (pH 7.4, 25°C) [Mycobacterium tuberculosis]; 0.0084 mM for 4-(2-chlorophenyl)-4-oxo-2-[[(1S)-1-phenylethyl]amino]butanoic acid (pH 7.4, 25°C) [Mycobacterium tuberculosis]; 0.0121 mM for 2-CoA-4-(2-methoxyphenyl)-4-oxobutanoic acid (pH 7.4, 25°C) [Mycobacterium tuberculosis]; 0.0141 mM for 2-CoA-4-(3-chlorophenyl)-4-oxobutanoic acid (pH 7.4, 25°C) [Mycobacterium tuberculosis]; 0.0144 mM for 4-(4-fluorophenyl)-4-oxo-2-[[(1S)-1-phenylethyl]amino]butanoic acid (pH 7.4, 25°C) [Mycobacterium tuberculosis]; 0.0335 mM for 2-CoA-4-(4-methoxyphenyl)-4-oxobutanoic acid (pH 7.4, 25°C) [Mycobacterium tuberculosis]; 0.0527 mM for 4-oxo-4-phenyl-2-[[(1S)-1-phenylethyl]amino]butanoic acid (pH 7.4, 25°C) [Mycobacterium tuberculosis]; 0.12 mM for 4-(2-methoxyphenyl)-4-oxo-2-[[(1S)-1-phenylethyl]amino]butanoic acid (pH 7.4, 25°C) [Mycobacterium tuberculosis]; 0.4 mM for 3-(2,4-dichlorophenyl)-3-oxopropyl-CoA (above, pH 7.4, 25°C) [Mycobacterium tuberculosis]; 117 mM for 4-(4-chlorophenyl)-4-oxo-2-[[(1S)-1-phenylethyl]amino]butanoic acid (pH 7.4, 25°C) [Mycobacterium tuberculosis]
pH optimum: 7.4 (assay at) [Mycobacterium tuberculosis]
Temperature optimum: 25 °C (assay at) [Mycobacterium tuberculosis]
Application: drug development (the enzyme is a target for development of antibacterial agents) [Mycobacterium tuberculosis]
Names used: DHNA-CoA synthase [Mycobacterium tuberculosis]; MenB [Mycobacterium tuberculosis]

Sun, Y.; Song, H.; Li, J.; Jiang, M.; Li, Y.; Zhou, J.; Guo, Z. Active site binding and catalytic role of bicarbonate in 1,4-dihydroxy-2-naphthoyl coenzyme a synthases from vitamin K biosynthetic pathways (2012), Biochemistry, 51, 4580-4589.
Organisms: Escherichia coli, Synechocystis sp.
Protein: menB (P73495) [Synechocystis sp.]
Reaction and mechanism: 4-(2-carboxyphenyl)-4-oxobutanoyl-CoA = 1,4-dihydroxy-2-naphthoyl-CoA + H2O (the enzyme is an essential enzyme in vitamin K biosynthesis, which is responsible for conversion of o-succinylbenzoyl-CoA to 1,4-dihydroxy-2-naphthoyl-CoA via catalysis of a multiple-step intramolecular Claisen condensation reaction, proposed reaction mechanism, overview) [Synechocystis sp.]; 4-(2-carboxyphenyl)-4-oxobutanoyl-CoA = 1,4-dihydroxy-2-naphthoyl-CoA + H2O (the enzyme is an essential enzyme in vitamin K biosynthesis, which is responsible for conversion of o-succinylbenzoyl-CoA to DHNACoA via catalysis of a multiple-step intramolecular Claisen condensation reaction, proposed reaction mechanism, overview) [Escherichia coli]
Natural substrates and products: o-succinylbenzoate + CoA -> 1,4-dihydroxy-2-naphthoyl-CoA + H2O [Escherichia coli, Synechocystis sp.]
Metals and ions: bicarbonate (the enzyme from Escherichia coli is a type I enzyme, which is dependent on exogenous bicarbonate for catalytic activity. The bicarbonate cofactor is bound to the enzyme active site at a position equivalent to that of the side chain carboxylate of an aspartate residue conserved among bicarbonate-insensitive DHNA-CoA synthases, binding site structure, overview) [Escherichia coli]; bicarbonate (the enzyme from Synechocystis is a type I enzyme, type I enzymes are dependent on exogenous bicarbonate for catalytic activity. The bicarbonate cofactor is bound to the enzyme active site at a position equivalent to that of the side chain carboxylate of an aspartate residue conserved among bicarbonate-insensitive DHNA-CoA synthases, binding site structure, overview) [Synechocystis sp.]
Function: metabolism (the enzyme catalyzes a carbon-carbon bond formation reaction in the biosynthesis of both vitamin K1 and K2) [Escherichia coli, Synechocystis sp.]; active site structure, catalytically essential is Asp185 in the active site, residues Gly77 and Gly123 form an oxyanion hole for stabilization of the enolate intermediate, a hydrophobic patch consisting of Leu96, Val98, and Leu99 for recognition and interaction with the nonpolar aromatic ring of the substrate, and other catalytically essential motifs consisting of Ser151, Asp153, and Tyr248 from a different subunit, detailed overview and modeling [Synechocystis sp.]; active site structure, catalytically essential is Gly156 in the active site, residues Gly86 and Gly133 form an oxyanion hole for stabilization of the enolate intermediate, a hydrophobic patch consisting of Leu106, Val108, and Leu109 for recognition and interaction with the nonpolar aromatic ring of the substrate, and other catalytically essential motifs consisting of Ser161, Asp163, and Tyr258 from a different subunit, detailed overview and modeling [Escherichia coli]; physiological function (the enzyme is an essential enzyme in vitamin K biosynthesis) [Escherichia coli, Synechocystis sp.]
pH optimum: 7 (assay at) [Escherichia coli, Synechocystis sp.]
Crystal structure: purified recombinant enzyme free or in complex with bicarbonate or nitrate, hanging drop vapor diffusion method, 0.01 ml of protein solution containing 10 mg/mL purified ecMenB, 25 mM Tris, pH 8.0, and 10% glycerol, including 10 mM NaHCO3 or NaNO3 for the complexed enzyme, is mixed with 0.001 ml of reservoir solution containing reservoir solution containing 300 mM NaCl, 100 mM Tris, pH 7.5, 2% Tacsimate, and 20% PEG 335, equilibration against 0.5 ml of reservoir solution, 22°C, X-ray diffraction structure determination and analysis at 2.30 A resolution [Escherichia coli]; purified recombinant enzyme, hanging drop vapor diffusion method, 0.01 ml of protein solution containing 10 mg/mL purified scMenB, 20 mM glycine, pH 9.75, and 1% glycerol, with or without 10 mM NaHCO3, is mixed with 0.001 ml of reservoir solution containing of 0.15 M ammonium acetate, 0.02 M L-proline, 0.1 M Bis-Tris, pH 6.1, and 45% MPD, equilibration against 0.5 ml of reservoir solution, 22°C, X-ray diffraction structure determination and analysis at 2.04 A resolution [Synechocystis sp.]
Cloning: recombinant expression [Escherichia coli, Synechocystis sp.]
Purification: recombinant enzyme [Escherichia coli, Synechocystis sp.]
Names used: 1,4-dihydroxy-2-naphthoyl coenzyme A synthase [Escherichia coli, Synechocystis sp.]; DHNA-CoA synthase [Escherichia coli, Synechocystis sp.]; MenB [Escherichia coli, Synechocystis sp.]

Sun, Y.; Song, H.; Li, J.; Li, Y.; Jiang, M.; Zhou, J.; Guo, Z. Structural basis of the induced-fit mechanism of 1,4-dihydroxy-2-naphthoyl coenzyme A synthase from the crotonase fold superfamily (2013), PLoS ONE, 8, e63095.
Organisms: Escherichia coli, Synechocystis sp.
Protein: menB (P73495) [Synechocystis sp.]
Reaction and mechanism: 4-(2-carboxyphenyl)-4-oxobutanoyl-CoA = 1,4-dihydroxy-2-naphthoyl-CoA + H2O (unique induced-fit catalytic mechanism which involves intersubunit interactions, overview) [Escherichia coli, Synechocystis sp.]
Natural substrates and products: o-succinylbenzoate + CoA -> 1,4-dihydroxy-2-naphthoyl-CoA + H2O (formation of a structural motif like an oxyanion hole for orientation of the o-succinylbenzoate substrate and stabilization of the oxyanion intermediate in the intramolecular Claisen condensation, which involves a conserved tyrosine residue in the A-loop via induced fit) [Synechocystis sp.]; o-succinylbenzoate + CoA -> 1,4-dihydroxy-2-naphthoyl-CoA + H2O (formation of a structural motif like an oxyanion hole for orientation of the o-succinylbenzoate substrate and stabilization of the oxyanion intermediate in the intramolecular Claisen condensation, which involves a conserved tyrosine residue in the A-loop. via induced fit) [Escherichia coli]
Substrates and products: o-succinylbenzoate + CoA -> 1,4-dihydroxy-2-naphthoyl-CoA + H2O [Escherichia coli, Synechocystis sp.]
Inhibitors (-): 1-hydroxy-2-naphthoyl-CoA (a product analogue, protein-ligand interactions, complex structure, overview) [Escherichia coli, Synechocystis sp.]; salicyloyl-CoA (protein-ligand interactions, complex structure, overview) [Escherichia coli, Synechocystis sp.]
KM: 0.0028 mM for o-succinylbenzoate (pH 7.0, temperature not specified in the publication, wild-type enzyme) [Escherichia coli]; 0.0166 mM for o-succinylbenzoate (pH 7.0, temperature not specified in the publication, mutant R267A) [Escherichia coli]; 0.0197 mM for o-succinylbenzoate (pH 7.0, temperature not specified in the publication, mutant F270A) [Escherichia coli]; 0.0433 mM for o-succinylbenzoate (pH 7.0, temperature not specified in the publication, mutant K89A) [Escherichia coli]
kcat: 0.0027 s-1 for o-succinylbenzoate (pH 7.0, temperature not specified in the publication, mutant R267A) [Escherichia coli]; 0.0035 s-1 for o-succinylbenzoate (pH 7.0, temperature not specified in the publication, mutant F270A) [Escherichia coli]; 0.021 s-1 for o-succinylbenzoate (pH 7.0, temperature not specified in the publication, wild-type enzyme) [Escherichia coli]; 0.038 s-1 for o-succinylbenzoate (pH 7.0, temperature not specified in the publication, mutant K89A) [Escherichia coli]
kcat/KM: 0.16 mM-1 s-1 for o-succinylbenzoate (pH 7.0, temperature not specified in the publication, mutant R267A) [Escherichia coli]; 0.18 mM-1 s-1 for o-succinylbenzoate (pH 7.0, temperature not specified in the publication, mutant F270A) [Escherichia coli]; 0.89 mM-1 s-1 for o-succinylbenzoate (pH 7.0, temperature not specified in the publication, mutant K89A) [Escherichia coli]; 7.4 mM-1 s-1 for o-succinylbenzoate (pH 7.0, temperature not specified in the publication, wild-type enzyme) [Escherichia coli]
Function: metabolism (the enzyme is involved in the menaquinone biosynthesis) [Escherichia coli, Synechocystis sp.]; enzyme structure in complex with a product analogue, the structural changes include the folding of an active-site loop into a beta-hairpin and significant reorientation of a helix at the carboxy terminus. A new interface is formed between the ordered loop and the reoriented helix, both of which also form additional interactions with the coenzyme A moiety of the ligand [Synechocystis sp.]
Variants: F270A (site-directed mutagenesis, the mutant shows highly reduced activity compared to the wild-type enzyme) [Escherichia coli]; K89A (site-directed mutagenesis, the mutant shows highly reduced activity compared to the wild-type enzyme) [Escherichia coli]; K91A (site-directed mutagenesis, inactive mutant) [Escherichia coli]; R267A (site-directed mutagenesis, the mutant shows highly reduced activity compared to the wild-type enzyme) [Escherichia coli]
pH optimum: 7 (assay at) [Escherichia coli, Synechocystis sp.]
Crystal structure: purified recombinant enzyme, hanging drop method, mixing of protein solution containing 10 mg/ml protein in 10 mM NaHCO3, 10 mM 1-hydroxy-2-naphthoyl-CoA, and 25 mM Tris, pH 8.0, with reservoir solution containing 200 mM (NH4)2SO4 and 23% PEG 3,350 in 100 mM Bis-Tris, pH 5.5, in a 1:1 ratio, 1 week, X-ray diffraction structure determination and analysis at 1.84 A resolution [Escherichia coli]; purified recombinant enzyme, hanging drop method, mixing of protein solution containing 10 mg/ml protein in 10 mM NaHCO3, 5 mM 1-hydroxy-2-naphthoyl-CoA, 5 mM salicyloyl-CoA, 20 mM glycine, pH 9.75, 1% glycerol, and 10 mM NaHCO3 or 0.15 M ammonium acetate, 4% tacsimate, 15% PEG 3350, and 100 mM Bis-Tris, pH 6.0, with reservoir solution containing 0.15 M ammonium acetate, 0.3 M ammonium sulfate, 16% PEG 3350, 100 mM Bis-Tris, pH 5.7, and 10 mM proline or 10 mM taurine, in a 1:1 ratio, 1 week, X-ray diffraction structure determination and analysis at 2.0-2.35 A resolution [Synechocystis sp.]
Cloning: expression of enzyme in Escherichia coli strain BL21(DE3) [Synechocystis sp.]; expression of wild-type and mutant enzymes in Escherichia coli strain BL21(DE3). K273A mutant forms inclusion bodies [Escherichia coli]
Purification: recombinant enzyme from Escherichia coli strain BL21(DE3) too over 95% purity [Synechocystis sp.]; recombinant wild-type and mutant enzymes from Escherichia coli strain BL21 (DE3) too over 95% purity [Escherichia coli]
Names used: 1,4-dihydroxy-2-naphthoyl coenzyme A synthase [Escherichia coli, Synechocystis sp.]; DHNA-CoA synthase [Escherichia coli, Synechocystis sp.]; MenB [Escherichia coli, Synechocystis sp.]